Organism: Nitrosococcus oceani (strain ATCC 19707 / BCRC 17464 / JCM 30415 / NCIMB 11848 / C-107)

Sub-pathway: L-glutamate 5-semialdehyde from L-glutamate
Step 1 of 2: Glutamate 5-kinase, gene proB (Noc_3036), UniProt Q3J6R9, EC 2.7.2.11
  L-glutamate + ATP = L-glutamyl 5-phosphate + ADP [RHEA:14877]
  Location: Cytoplasm
  Evidence for the pathway: by sequence model
Step 2 of 2: Gamma-glutamyl phosphate reductase, gene proA (Noc_2662), UniProt Q3J7T1, EC 1.2.1.41
  L-glutamate 5-semialdehyde + phosphate + NADP(+) = L-glutamyl 5-phosphate + NADPH + H(+) [RHEA:19541]
  Location: Cytoplasm
  Evidence for the pathway: by sequence model

Pathway: L-proline biosynthesis (amino-acid biosynthesis) in Nitrosococcus oceani (strain ATCC 19707 / BCRC 17464 / JCM 30415 / NCIMB 11848 / C-107).
